MNXR206734: reaction in the MetaNetX namespace

Reaction: 2 H(+) + NADPH + 5-oxo-(6E,8Z,11Z,14Z)-eicosatetraenoate = 5R-HETE + NADP(+)
Mass and charge balanced.

The same reaction in each source database:
- VMH RE3476C: Nicotinamide adenine dinucleotide phosphate + 5(S)-HETE => h + Nicotinamide adenine dinucleotide phosphate - reduced + 5-oxo-(6E,8Z,11Z,14Z)-eicosatetraenoic acid
- VMH RE3476M: Nicotinamide adenine dinucleotide phosphate + 5(S)-HETE => h + Nicotinamide adenine dinucleotide phosphate - reduced + 5-oxo-(6E,8Z,11Z,14Z)-eicosatetraenoic acid
- VMH RE3476X: Nicotinamide adenine dinucleotide phosphate + 5(S)-HETE => h + Nicotinamide adenine dinucleotide phosphate - reduced + 5-oxo-(6E,8Z,11Z,14Z)-eicosatetraenoic acid
